MNXR168657: reaction in the MetaNetX namespace

Reaction: (9Z)-octadecenoate + sphinganine = N-(9Z-octadecenoyl)-sphinganine + H2O
Mass and charge balanced.
Compounds:
- (9Z)-octadecenoate (MNXM1364393; chebi:30823), C18H33O2, charge -1, SMILES CCCCCCCC/C=C\CCCCCCCC(=O)[O-]
- sphinganine (MNXM733692; chebi:57817), C18H40NO2, charge 1, SMILES CCCCCCCCCCCCCCC[C@@H](O)[C@@H]([NH3+])CO
- N-(9Z-octadecenoyl)-sphinganine (MNXM46086; chebi:74100), C36H71NO3, charge 0, SMILES CCCCCCCC/C=C\CCCCCCCC(=O)N[C@@H](CO)[C@H](O)CCCCCCCCCCCCCCC
- H2O (WATER; mnx:WATER), H2O, charge 0, SMILES [H]O[H]

The same reaction in each source database:
- Rhea 45372: N-(9Z-octadecenoyl)-sphinganine + H2O = sphinganine + (9Z)-octadecenoate
